flavin biosynthesis I (bacteria and plants) (RIBOSYN2-PWY)

Organism: Pseudomonas aeruginosa PAO1
Source: PAMDB

Proteins
riboflavin synthase alpha chain (ribC, PA4055); Riboflavin biosynthesis protein ribF (ribF, PA4561); 3,4-dihydroxy-2-butanone 4-phosphate synthase (ribB, PA4054); Riboflavin synthase alpha chain (ribE, PA4053); GTP cyclohydrolase-2 (ribA, PA4047)

Metabolites
Hydrogen ion; GTP; ATP; ADP; FAD; Water; NADPH; NADP+; Ammonium; phosphate; diphosphate; formate; D-ribulose 5-phosphate; 1-deoxy-L-glycero-tetrulose 4-phosphate; 5-amino-6-(D-ribitylamino)uracil; 2,5-diamino-6-(5-phospho-D-ribosylamino)pyrimidin-4(3H)-one; 5-amino-6-(5-phospho-D-ribitylamino)uracil; 6,7-dimethyl-8-(1-D-ribityl)lumazine; riboflavin; 5-amino-6-(5-phospho-D-ribosylamino)uracil; FMN